Canonical TNFA signaling pathway activates NFKB through TNF receptor binding, involving TRADD, RIP-1, and the IKK complex, leading to the transcription of various genes that are involved in the immune response (Created with https://www
Potential Application of Plant-Derived Compounds in Multiple Sclerosis Management. Seth Woodfin, et al. Nutrients. 2024 Sep;16(17). PMC11397714, F1

The canonical TNF-α signaling pathway activates NF-κB through TNF receptor binding, involving TRADD, RIP-1, and the IKK complex, leading to the transcription of various genes that are involved in the immune response (Created with https://www.biorender.com/ accessed on 3 July 2024)

Text mining of the figure suggests these Homo sapiens genes: TAB2, TAB3, RELA
